# (Gal)1 (GlcA)1 (GlcNAc)1 (Man)1 (S)1 (Ser/Thr)1
KEGG glycan G13088

## Properties
* Mass: 783.7 (Ser/Thr)
* Composition: (Gal)1 (GlcA)1 (GlcNAc)1 (Man)1 (S)1 (Ser/Thr)1

## Pathways
* Mannose type O-glycan biosynthesis (map00515)
* Metabolic pathways (map01100)

## Classification
* Glycan epitopes [br08111.html]
